EIF2B5
Type: protein
Organism: Homo sapiens
Identifier: Q13144
Protein name: Translation initiation factor eIF2B subunit epsilon

Targets:
1. EIF2B5 up-regulates the activity of EIF2S1 as a guanine nucleotide exchange factor. PMID 15054402
2. EIF2B5 up-regulates the activity of EIF2S2 as a guanine nucleotide exchange factor. PMID 15054402
3. EIF2B5 up-regulates the activity of EIF2S3 as a guanine nucleotide exchange factor. PMID 15054402
4. EIF2B5 up-regulates the activity of Ternary_GTP_eIF2_tRNA_complex (complex) as a guanine nucleotide exchange factor. PMID 15054402